GDGT-0 + AH2 + 2 S-adenosyl-L-methionine = GMGT-0 + 2 5'-deoxyadenosine + 2 L-methionine + A + 2 H(+)
Rhea reaction RHEA:80803

Left side:
- GDGT-0 [GDGT0]: CHEBI:200628; formula C86H172O6, charge 0; SMILES CC1CCCC(C)CCCC(C)CCC(C)CCCC(C)CCCC(C)CCCC(C)CCOC(CO)COCCC(C)CCCC(C)CCCC(C)CCCC(C)CCC(C)CCCC(C)CCCC(C)CCCC(C)CCOC(CO)COCCC(C)CCC1
- AH2 [hydrogen donor]: CHEBI:17499; formula H2R, charge 0; SMILES [H]*[H]
- 2 x S-adenosyl-L-methionine [S-adenosyl-L-methionine zwitterion]: CHEBI:59789; formula C15H23N6O5S, charge 1; SMILES C[S+](CC[C@H]([NH3+])C(=O)[O-])C[C@H]1O[C@@H](n2cnc3c(N)ncnc32)[C@H](O)[C@@H]1O
Right side:
- GMGT-0: CHEBI:231648; formula C86H170O6, charge 0; SMILES CC1CCCC(C)CCCC(C)CCC2CCCC(C)CCCC(C)CCCC(C)CCOC(CO)COCCC(C)CCCC(C)CCCC(C)CCCC(CCC(C)CCCC(C)CCCC(C)CCCC(C)CCOC(CO)COCCC(C)CCC1)CC2
- A [hydrogen acceptor]: CHEBI:13193; formula R, charge 0; SMILES *
- 2 x 5'-deoxyadenosine: CHEBI:17319; formula C10H13N5O3, charge 0; SMILES C[C@H]1O[C@@H](n2cnc3c(N)ncnc32)[C@H](O)[C@@H]1O
- 2 x L-methionine [L-methionine zwitterion]: CHEBI:57844; formula C5H11NO2S, charge 0; SMILES CSCC[C@H]([NH3+])C(=O)[O-]
- 2 x H(+) [hydron]: CHEBI:15378; formula H, charge 1; SMILES [H+]
Reaction SMILES (left to right): CC1CCCC(C)CCCC(C)CCC(C)CCCC(C)CCCC(C)CCCC(C)CCOC(CO)COCCC(C)CCCC(C)CCCC(C)CCCC(C)CCC(C)CCCC(C)CCCC(C)CCCC(C)CCOC(CO)COCCC(C)CCC1.[H]*[H].C[S+](CC[C@H]([NH3+])C(=O)[O-])C[C@H]1O[C@@H](N2C=NC3=C2N=CN=C3N)[C@H](O)[C@@H]1O.C[S+](CC[C@H]([NH3+])C(=O)[O-])C[C@H]1O[C@@H](N2C=NC3=C2N=CN=C3N)[C@H](O)[C@@H]1O>>CC1CCCC(C)CCCC(C)CCC2CCCC(C)CCCC(C)CCCC(C)CCOC(CO)COCCC(C)CCCC(C)CCCC(C)CCCC(CCC(C)CCCC(C)CCCC(C)CCCC(C)CCOC(CO)COCCC(C)CCC1)CC2.C[C@H]1O[C@@H](N2C=NC3=C(N)N=CN=C32)[C@H](O)[C@@H]1O.C[C@H]1O[C@@H](N2C=NC3=C(N)N=CN=C32)[C@H](O)[C@@H]1O.CSCC[C@H]([NH3+])C(=O)[O-].CSCC[C@H]([NH3+])C(=O)[O-].*.[H+].[H+]
Status: approved, chemically balanced.

Enzymes curated in Swiss-Prot (1 proteins, 1 organisms):
- Methanothermococcus okinawensis (strain DSM 14208 / JCM 11175 / IH1): gms, GMGT synthase (F8AME3; physiological direction left-to-right; experimental; PMID:38898040)

Literature: PMID:38898040
